Possible Homo sapiens genes, matched automatically to the figure's text: LCAT, HAAO, SLC16A2, NEIL2, SLC6A19, MYC, LAP3, CGN, RB1, HPGD, FASN, CST3, GAA, CNR2, GPX3, RRM2, ADCY1, PAICS, TYMS, BCAT1

Caption: Integration of transcriptomic and metabolomic data. (A) The transcript–metabolite interaction network of the integration network consists of 65 nodes connected through 91 edges. Nodes in orange indicated differential metabolites and nodes in gray indicated DEGs related to each metabolite. (B) Venn diagram of the transcriptomic and metabolomic enriched pathway.
Paper: Integration of Transcriptome and Metabolome Provides Unique Insights to Pathways Associated With Obese Breast Cancer Patients. Mohammed A. Hassan, et al. Front Oncol. 2020;10:804. PMC7248369, F7
Pathway figure: Integration of transcriptomic and metabolomic data
